Metabolism of [U-13C]glucose in Human Brain Tumors In Vivo
Metabolism of [U-13C]glucose in Human Brain Tumors In Vivo. Elizabeth A. Maher, et al. NMR Biomed. ;25(11):1234-1244. PMC3406255, F2

Filled symbols are 13C, open symbols are 12C. Numerals represent carbon positions within metabolites analyzed directly or indirectly by 13C NMR in this study, and are included to aid in the interpretation of the spectra. Labeling beyond the first turn of the TCA cycle can be inferred from the 13C distribution shown for citrate/isocitrate; additional detail is available []. Every pathway indicated in the diagram was observed in multiple tumors. The overall metabolic network involved metabolism of glucose to lactate through glycolysis and through more complex metabolic pathways involving part of the TCA cycle and/or the pentose phosphate pathway (data not shown). Pyruvate dehydrogenase (PDH), citrate synthase (CS), complete turnover of the TCA cycle, anaplerosis, and synthesis of glutamate and glutamine from glucose were evident in all eleven tumors. De novo glycine synthesis was apparent in the astrocytoma, the metastatic breast tumor, and in 7 of 8 glioblastomas. GS, glutamine synthetase.
